MNXR173239: L-Arabinose aldose-ketose-isomerase

Reaction: beta-L-ribulofuranose (MNXM1371693) = alpha-L-arabinofuranose (MNXM735718)
Mass and charge balanced.
Compounds:
- beta-L-ribulofuranose (MNXM1371693; metacycM:CPD-24959), C5H10O5, charge 0, SMILES OC[C@]1(O)OC[C@H](O)[C@@H]1O
- alpha-L-arabinofuranose (MNXM735718; chebi:28772), C5H10O5, charge 0, SMILES OC[C@@H]1O[C@@H](O)[C@H](O)[C@H]1O
EC numbers: 5.3.1.4 (L-arabinose isomerase)

The same reaction in each source database:
- ModelSEED rxn15245 (L-Arabinose aldose-ketose-isomerase; L-arabinose aldose-ketose-isomerase; L-arabinose isomerase; L-arabinose ketol-isomerase; R01761): alpha-L-Arabinose = L-Ribulose
